Organism: Homo sapiens
Source: CellChatDB v2

Ligand -> receptor pairs (+ joins subunits):
1. ICAM1 -> ITGAX+ITGB2 (cell-cell contact; PMID 16252253)
2. ICAM1 -> ITGAL+ITGB2 (cell-cell contact; KEGG: hsa04514)
3. ICAM2 -> ITGAL+ITGB2 (cell-cell contact; KEGG: hsa04514)
4. ICAM1 -> ITGAM+ITGB2 (cell-cell contact; KEGG: hsa04514)
5. ICAM2 -> ITGAM+ITGB2 (cell-cell contact; KEGG: hsa04514)
6. ICAM1 -> ITGAL (cell-cell contact; PMID 23602662)
7. ICAM1 -> SPN (cell-cell contact; PMID 1683685)
8. ICAM5 -> CD209 (cell-cell contact; PMID 15795245)

Ligand-side genes: ICAM1 (Intercellular adhesion molecule 1); ICAM2 (Intercellular adhesion molecule 2); ICAM5 (Intercellular adhesion molecule 5)
Receptor genes: CD209 (CD209 antigen); ITGAL (Integrin alpha-L); ITGAM (Integrin alpha-M); ITGAX (Integrin alpha-X); ITGB2 (Integrin beta-2); SPN (Leukosialin)

Signalling family: ICAM signalling